Organism: Saccharolobus islandicus (strain M.16.4 / Kamchatka #3) (Sulfolobus islandicus)

Sub-pathway: L-histidine from 5-phospho-alpha-D-ribose 1-diphosphate
Step 2 of 9: Phosphoribosyl-ATP pyrophosphatase, gene hisE (M164_1531), UniProt C4KHR8, EC 3.6.1.31
  1-(5-phospho-beta-D-ribosyl)-ATP + H2O = 1-(5-phospho-beta-D-ribosyl)-5'-AMP + diphosphate + H(+) [RHEA:22828]
  Location: Cytoplasm
  Evidence for the pathway: by sequence model
Step 6 of 9: Imidazoleglycerol-phosphate dehydratase, gene hisB (M164_1534), UniProt C4KHS1, EC 4.2.1.19
  D-erythro-1-(imidazol-4-yl)glycerol 3-phosphate = 3-(imidazol-4-yl)-2-oxopropyl phosphate + H2O [RHEA:11040]
  Location: Cytoplasm
  Evidence for the pathway: by sequence model

Pathway: L-histidine biosynthesis (amino-acid biosynthesis) in Saccharolobus islandicus (strain M.16.4 / Kamchatka #3) (Sulfolobus islandicus).
